Caption: Proposed model for UL32-postitive MVB biogenesis and egress in HCMV-infected fibroblasts and endothelial cells. In fibroblasts, HCMV infection induces classical MVBs, suggesting the virus exploits membrane trafficking in the endocytic pathway to promote viral incorporation into these vesicles, possibly for release via the exosomal pathway. In endothelial cells, HCMV infection generates MVBs that contain noncanonical markers, including Golgi and lysosomal markers and intraluminal LC3B, suggesting the MVBs in these cells originate from the early biosynthetic pathway and viral infection expands the noncanonical secretory autophagy pathway. The solid arrows denote the known cellular pathways; dotted arrows denote pathways expanded by HCMV infection. The image was created with BioRender.
Paper: Cell Type-Specific Biogenesis of Novel Vesicles Containing Viral Products in Human Cytomegalovirus Infection. Samina Momtaz, et al. J Virol. 2021 Jun;95(11):e02358-20. PMC8139684, F8
Pathway figure: Cell Type-Specific Biogenesis of Novel Vesicles Containing Viral Products in Human Cytomegalovirus Infection
